2 reactions in ModelSEED biochemistry, ordered through shared intermediates.

1. 2-Oxoglutarate + Ornithine <=> L-Glutamate + 2-Oxo-5-aminovalerate
  2,5-Diaminopentanoate:2-oxoglutarate aminotransferase, rxn02325; EC 2.6.1.8
2. L-Proline + NAD-P-OR-NOP <=> 2 H+ + 1-Pyrroline-2-carboxylate + NADH-P-OR-NOP
  pyrroline-2-carboxylate reductase, rxn20646; EC 1.5.1.1, 1.5.1.49

These steps belong to the MetaCyc pathway L-proline biosynthesis IV.
Classes: L-proline Biosynthesis; Proteinogenic Amino Acid Biosynthesis; Amino Acid Biosynthesis
Contains: trans-3-hydroxy-L-proline degradation